OptFlux repository model iTO977: Arabinose metabolism
Organism: Saccharomyces cerevisiae S288C
2 reactions and 1 gene.

- NAD(+)_C21H27N7O14P2 + D-arabinose_C5H10O5 -> NADH_C21H29N7O14P2 + D-arabinono-1,4-lactone_C5H8O5 in the cytoplasm. D-arabinose dehydrogenase [NAD(P)+] heavy chain (EC 1.1.1.117), encoded by ARA1 [YBR149W].
- NADP(+)_C21H28N7O17P3 + D-arabinose_C5H10O5 -> NADPH_C21H30N7O17P3 + D-arabinono-1,4-lactone_C5H8O5 in the cytoplasm. D-arabinose dehydrogenase [NAD(P)+] heavy chain (EC 1.1.1.117), encoded by ARA1 [YBR149W].